Ketoprofen
organism not stated, Comparative Toxicogenomics Database, MeSH D007660

Ketoprofen results in decreased activity of protein:
- CXCL8 (PMID 15974585)

Ketoprofen binds to protein:
- CXCR1 (PMID 15974585)

Interactions in context:
- Ketoprofen inhibits the reaction [SNCA protein binds to SNCA protein] (PMID 18164319)
